A lipid-related gene of Mus musculus (LIPID MAPS Proteome Database).

EC Number: 1.2.4.4
Catalytic Activity: 3-methyl-2-oxobutanoate + [dihydrolipoyllysine-residue (2-methylpropanoyl)transferase] lipoyllysine = [dihydrolipoyllysine-residue (2- methylpropanoyl)transferase] S-(2- methylpropanoyl)dihydrolipoyllysine + CO(2).
Function: The branched-chain alpha-keto dehydrogenase complex catalyzes the overall conversion of alpha-keto acids to acyl-CoA and CO(2). It contains multiple copies of three enzymatic components: branched-chain alpha-keto acid decarboxylase (E1), lipoamide acyltransferase (E2) and lipoamide dehydrogenase (E3).
Subcellular Location: Mitochondrion matrix.
Subunit: Heterotetramer of 2 alpha and 2 beta chains. {ECO:0000250}.
BioCyc pathways: isoleucine degradation; Leucine Catabolism
Reactome pathways: Branched-chain amino acid catabolism
GO function: 3-methyl-2-oxobutanoate dehydrogenase (2-methylpropanoyl-transferring) activity (IEA); alpha-ketoacid dehydrogenase activity (IDA)
GO process: branched-chain amino acid catabolic process (ISS); cellular amino acid catabolic process (TAS)
GO component: mitochondrial alpha-ketoglutarate dehydrogenase complex (ISS); mitochondrial inner membrane (TAS); mitochondrion (ISS)
Domains: Thiamin diphosphate-binding fold; Transketolase, C-terminal; Transketolase, C-terminal/Pyruvate-ferredoxin oxidoreductase, domain II; Transketolase-like, pyrimidine-binding domain

This is Bckdhb, branched chain ketoacid dehydrogenase E1, beta polypeptide (Mus musculus).